Pathway figure: A schematic presentation of the Notch signaling pathway and the drugs that interfere with this pathway in DTF
Paper: Activated Signaling Pathways and Targeted Therapies in Desmoid-Type Fibromatosis: A Literature Review. Milea J. M. Timbergen, et al. Front Oncol. 2019;9:397. PMC6534064, F3
Candidate Homo sapiens genes, from OCR of the figure and alias matching: CDKN1A, TCEAL1, NSG1, H3P16, CCND3, RRBP1, HES1, HES2, HES3, HES4, HES5, HES6, HES7

Caption: A schematic presentation of the Notch signaling pathway and the drugs that interfere with this pathway in DTF. The graph depicts that the Notch pathway can be targeted by the use of γ-secretase inhibitors e.g. PF-03084014.
